2-Dehydropantoate (cpd00712) in ModelSEED biochemistry

formula C6H9O4, charge -1, mass 145.0; SMILES CC(C)(CO)C(=O)C(=O)[O-]; InChIKey PKVVTUWHANFMQC-UHFFFAOYSA-M

Synonyms: 2-keto-pantoate; 2-ketopantoate; 4-hydroxy-3,3-dimethyl-2-oxobutanoate; ketopantoate

KEGG C00966; MetaCyc 2-DEHYDROPANTOATE; ChEBI 11561; BiGG 2dhp

Formed in:
- H2O + 3-Methyl-2-oxobutanoate + 5-10-Methylenetetrahydrofolate <=> Tetrahydrofolate + 2-Dehydropantoate (rxn00912, EC 2.1.2.11)
- NADP + Pantoate <=> NADPH + H+ + 2-Dehydropantoate (rxn01790, EC 1.1.1.169)
- 2-Dehydropantoate [inside] <=> 2-Dehydropantoate [outside] (rxn09806)
- H2O + 3-Methyl-2-oxobutanoate + 5,10-Methylenetetrahydromethanopterin <=> 2-Dehydropantoate + H4MPT (rxn46480, EC 2.1.2.11)
- H2O + 3-Methyl-2-oxobutanoate + METHYLENE-THF-GLU-N <=> 2-Dehydropantoate + THF-GLU-N (rxn46788)
- NAD + Pantoate <=> NADH + H+ + 2-Dehydropantoate (rxn55021)
- NAD + (S)-pantoate <=> NADH + H+ + 2-Dehydropantoate (rxn58619)
Consumed in:
- 2-Dehydropantoate <=> Formaldehyde + 3-Methyl-2-oxobutanoate (rxn00905, EC 2.1.2.11, 4.1.2.12)